ZNF497: pathway-derived functional interactions
Reactome functional interaction network. Organism: Homo sapiens.

ZNF497 is acted on by [expression control] SREBF1.